Ligand: ergotamine
Type: synthetic organic, approved drug

Targets:
1. 5-HT1D receptor [HTR1D] (agonist; pKi 9.1; human; PMID 10715164)
2. 5-ht1e receptor [HTR1E] (agonist, full agonist; pKi 6.2-6.3; human; PMID 1608964, 8380639)
3. 5-HT1F receptor [HTR1F] (agonist, full agonist; pKi 6.8; human; PMID 8380639)
4. 5-HT1F receptor [Htr1f] (agonist, full agonist; pIC50 7.3; rat; PMID 8384716)
5. 5-HT2A receptor [HTR2A] (agonist, partial agonist; pKi 9.0; human; PMID 15322733)
6. 5-HT2A receptor [Htr2a] (agonist, partial agonist; pKi 8.0; rat; PMID 11104741)
7. 5-HT2B receptor [HTR2B] (agonist, partial agonist; pKi 8.5-8.9; human; PMID 15322733, 11104741)
8. 5-HT2C receptor [Htr2c] (agonist, partial agonist; pKi 7.9; rat; PMID 11104741)
9. 5-HT2C receptor [HTR2C] (agonist, partial agonist; pKi 8.7; human; PMID 15322733)
10. 5-HT5A receptor [HTR5A] (antagonist; pKi 8.0-8.7; human; PMID 7988681, 11343685)
11. 5-HT5A receptor [Htr5a] (antagonist; pKi 8.2; rat; PMID 7682702)
12. 5-HT5A receptor [Htr5a] (antagonist; pKi 7.4-8.4; mouse; PMID 8450829, 11343685, 8549774)
13. 5-HT6 receptor [Htr6] (agonist, full agonist; pKi 7.0-8.6; rat; PMID 9225298, 9798944, 9730917)
14. 5-HT6 receptor [HTR6] (agonist, full agonist; pKi 8.0-8.6; human; PMID 9730917, 9284367)
15. 5-HT7 receptor [Htr7] (antagonist; pKi 7.3; mouse; PMID 8394987)